POP4: pathway-derived functional interactions
Reactome functional interaction network. Organism: Homo sapiens.

POP4 is functionally linked, without direction, to [same complex] POP1, POP5, POP7, RPP14, RPP21, RPP25, RPP30, RPP38, RPP40.